XCR1: innate immunity interactions
Curated in InnateDB. Organism: Homo sapiens.

GATA3 interacts with XCR1 (physical association; XCR1 dna). chromatin immunoprecipitation assay, T-helper 1 cell, peripheral blood, PMID 23232398
TBX21 interacts with XCR1 (physical association; XCR1 dna). chromatin immunoprecipitation assay, T-helper 1 cell, peripheral blood, PMID 23232398
XCR1 interacts with XCL1 (physical association). saturation binding, pre-B-lymphocyte, PMID 9632725